A KEGG ortholog group

[Pathways]
  Focal adhesion (map04510)
  Adherens junction (map04520)
  Leukocyte transendothelial migration (map04670)
  Regulation of actin cytoskeleton (map04810)
  Motor proteins (map04814)
  Cytoskeleton in muscle cells (map04820)
  Shigellosis (map05131)
  Salmonella infection (map05132)

[Functional classification]
  KEGG Orthology (KO) > Brite Hierarchies > Protein families: signaling and cellular processes > Cytoskeleton proteins
  Cytoskeleton proteins > Eukaryotic cytoskeleton proteins > Actin filaments / Microfilaments > Actin-binding proteins > Myosins

The ortholog described above: myosin regulatory light chain 7
KEGG ortholog K12754
Symbol: MYL7

[Genes in model organisms]
  Homo sapiens (human): MYL7
  Mus musculus (house mouse): Myl7
  Rattus norvegicus (rat): Myl7
  Danio rerio (zebrafish): myl7

[References]
  Kovacs M et al. Functional divergence of human cytoplasmic myosin II: kinetic characterization of the non-muscle IIA isoform. J Biol Chem 278:38132-40 (2003) doi:10.1074/jbc.M305453200
